Reaction: 4,4-dimethyl-5alpha-cholest-7-en-3beta-ol,ferrocytochrome-b5:oxygen oxidoreductase (hydroxylating)
KEGG reaction R04501

Equation:
4,4-Dimethyl-5alpha-cholest-7-en-3beta-ol + 2 Ferrocytochrome b5 + Oxygen + 2 H+ <=> 4alpha-Hydroxymethyl-4beta-methyl-5alpha-cholest-7-en-3beta-ol + 2 Ferricytochrome b5 + H2O

Compounds:
  H2O (C00001, H2O)
  Oxygen (C00007, O2)
  H+ (C00080, H)
  Ferricytochrome b5 (C00996)
  Ferrocytochrome b5 (C00999)
  4,4-Dimethyl-5alpha-cholest-7-en-3beta-ol (C04530, C29H50O)
  4alpha-Hydroxymethyl-4beta-methyl-5alpha-cholest-7-en-3beta-ol (C04814, C29H50O2)

Substrate-product pairs:
  4,4-Dimethyl-5alpha-cholest-7-en-3beta-ol / 4alpha-Hydroxymethyl-4beta-methyl-5alpha-cholest-7-en-3beta-ol (RC00257)

Enzymes:
  1.14.13.73 Transferred to (EC 1.14.18.9)

Comment:
  the first step of three-step reaction (see R10057, R04501+R05733+R05734)

Cross-references:
  RHEA: 55227
